Pathway: oxidative phosphorylation
Organism: Trichophyton rubrum (Athlete's foot fungus) (Epidermophyton rubrum)

Class: Energy metabolism

Member: Cytochrome c oxidase subunit 1, gene COX1, UniProt Q01555, EC 7.1.1.9
  4 Fe(II)-[cytochrome c] + O2 + 8 H(+)(in) => 4 Fe(III)-[cytochrome c] + 2 H2O + 4 H(+)(out) [RHEA:11436]
  Cofactors: heme, Cu cation
  Location: Mitochondrion inner membrane; Multi-pass membrane protein
  Function: Component of the cytochrome c oxidase, the last enzyme in the mitochondrial electron transport chain which drives oxidative phosphorylation. The respiratory chain contains 3 multisubunit complexes succinate dehydrogenase (complex II, CII), ubiquinol-cytochrome c oxidoreductase (cytochrome b-c1 complex, complex III, CIII) and cytochrome c oxidase (complex IV, CIV), that cooperate to transfer electrons derived from NADH and succinate to molecular oxygen, creating an electrochemical gradient over the inner membrane that drives transmembrane transport and the ATP synthase. Cytochrome c oxidase is the component of the respiratory chain that catalyzes the reduction of oxygen to water. Electrons originating from reduced cytochrome c in the intermembrane space (IMS) are transferred via the dinuclear copper A center (CU(A)) of subunit 2 and heme A of subunit 1 to the active site in subunit 1, a binuclear center (BNC) formed by heme A3 and copper B (CU(B)). The BNC reduces molecular oxygen to 2 water molecules using 4 electrons from cytochrome c in the IMS and 4 protons from the mitochondrial matrix.
  Evidence for the pathway: by similarity
